C-C chemokine receptor type 3
KEGG ortholog K04178
Symbol: CCR3, CD193

## Pathways
* Cytokine-cytokine receptor interaction (map04060)
* Viral protein interaction with cytokine and cytokine receptor (map04061)
* Chemokine signaling pathway (map04062)
* Human cytomegalovirus infection (map05163)
* Kaposi sarcoma-associated herpesvirus infection (map05167)
* Viral carcinogenesis (map05203)

## Functional classification
* KEGG Orthology (KO) > Brite Hierarchies > Protein families: signaling and cellular processes > G protein-coupled receptors
* KEGG Orthology (KO) > Brite Hierarchies > Protein families: signaling and cellular processes > Cytokine receptors
* KEGG Orthology (KO) > Brite Hierarchies > Protein families: signaling and cellular processes > CD molecules
* G protein-coupled receptors > Rhodopsin family > Chemokine > CC Chemokine
* Cytokine receptors > Chemokine receptors > CC Chemokine
* CD molecules > Proteins

## Genes in model organisms
* Homo sapiens (human): CCR3
* Mus musculus (house mouse): Ccr3
* Rattus norvegicus (rat): Ccr3

## Cross-references
* GO: 0016493

## References
* Combadiere C et al. Cloning and functional expression of a human eosinophil CC chemokine receptor. J Biol Chem 270:16491-4 (1995) PMID:7622448
